MNXR185822: reaction in the MetaNetX namespace

Reaction: CMP + a ganglioside GM4 = CMP-N-acetyl-beta-neuraminate + A-GALACTOSYLCERAMIDE
Not balanced or not checked.
Compounds:
- CMP (MNXM1103302; chebi:60377), C9H12N3O8P, charge -2, SMILES NC1=NC(=O)N([C@@H]2O[C@H](COP(=O)([O-])[O-])[C@@H](O)[C@H]2O)C=C1
- a ganglioside GM4 (MNXM729039; metacycM:Ganglioside-GM4), C36H62N2O16*, charge -1, SMILES [*]C(=O)N[C@@H](CO[C@@H]1O[C@H](CO)[C@H](O)[C@H](O[C@@]2(C(=O)[O-])C[C@H](O)[C@@H](NC(C)=O)[C@H]([C@H](O)[C@H](O)CO)O2)[C@H]1O)[C@H](O)/C=C/CCCCCCCCCCCCC
- CMP-N-acetyl-beta-neuraminate (MNXM1103953; chebi:57812), C20H29N4O16P, charge -2, SMILES CC(=O)N[C@H]1[C@H]([C@H](O)[C@H](O)CO)O[C@](OP(=O)([O-])OC[C@H]2O[C@@H](N3C=CC(N)=NC3=O)[C@H](O)[C@@H]2O)(C(=O)[O-])C[C@@H]1O
- A-GALACTOSYLCERAMIDE (MNXM728862; seedM:cpd22221), C25H46NO8*, charge 0, SMILES [*]C(=O)N[C@@H](CO[C@@H]1O[C@H](CO)[C@H](O)[C@H](O)[C@H]1O)[C@H](O)/C=C/CCCCCCCCCCCCC

The same reaction in each source database:
- ModelSEED rxn44606: CMP-N-acetylneuraminate + A-GALACTOSYLCERAMIDE = CMP + H+ + Ganglioside-GM4
